Schematic diagram depicting the sequence of events triggered by ATP-induced activation of P2X7Rs in osteoblasts and the distribution of P2X7Rs, Panx1 channels and Cx43 when forming gap junction channels and hemichannels
Connexin43 and Pannexin1 Channels in Osteoblasts: Who is the “hemichannel”?. Mia M. Thi, et al. J Membr Biol. ;245(7):401-409. PMC3427001, Figure 7

Schematic diagram depicting the sequence of events triggered by ATP-induced activation of P2X7Rs in osteoblasts and the distribution of P2X7Rs, Panx1 channels and Cx43 when forming gap junction channels and hemichannels. (a) Extracellular ATP (exogenously added or release from mechanically stimulated cells) diffuses (1), binds and activates ionotropic P2X7Rs (2), resulting in influx of Ca2+ (3) and P2X7R interaction with Panx1 channels (4). (b) P2X7 activation induces opening of Panx1 channels, providing a pathway for ATP efflux and for YoPro dye uptake (5). Autocrine P2X7R activation by released ATP triggers further ATP-induced ATP release from stimulated cells (6) and enhances paracrine signaling (7) to the neighboring cells. Gap junction channels formed of Cx43 also play a role in intercellular signaling through exchange of second messengers.

Candidate Homo sapiens genes, from OCR of the figure and alias matching: PANX1, RASA1, GJA1
